C5-branched dibasic acid metabolism (SABIO-RK pathway)
Class: Carbohydrate Metabolism

1. CO2 + 2-Acetolactate <-> 2 Pyruvate
   acetolactate synthase (EC 2.2.1.6): Arabidopsis thaliana ALS (P17597); Escherichia coli ilvM (P0ADG1), gcl (P0AEP7), ilvG (P0DP90); Lactococcus lactis subsp. lactis; Nicotiana tabacum ALS SURB (P09114), ALS SURA (P09342)
   inhibitors (-): L-Isoleucine; L-Leucine; L-Valine
   cofactors: FAD; Mg2+; Thiamine diphosphate
2. CO2 + (S)-2-Acetolactate <-> 2 Pyruvate
   acetolactate synthase (EC 2.2.1.6): Escherichia coli ilvM (P0ADG1), ilvG (P0DP90)
   inhibitors (-): 2-Oxobutyrate; Benzaldehyde
3. (S)-2-Acetolactate <-> CO2 + (R)-Acetoin
4. L-threo-3-Methylaspartate <-> L-Glutamate
   methylaspartate mutase (EC 5.4.99.1): Clostridium cochlearium glmE (P80077), glmS (P80078); Clostridium tetanomorphum glmS (Q05488), glmE (Q05509)
   cofactors: 5'-Deoxyadenosine; Cob(II)alamin; Coenzyme B12; Methylcobalamin
5. L-threo-3-Methylaspartate <-> NH3 + Mesaconate
6. 2-Oxoglutarate + L-threo-3-Methylaspartate <-> L-Glutamate + Methyloxaloacetate
7. L-Citramalate <-> Pyruvate + Acetate
8. Acetyl-CoA + L-Citramalate <-> Acetate + L-Citramalyl-CoA
9. Succinyl-CoA + L-Citramalate <-> Succinate + L-Citramalyl-CoA
10. L-Citramalate <-> H2O + Mesaconate
11. Phosphate + O2 + 2-Oxobutyrate <-> H2O + CO2 + Propanoyl phosphate
12. NADH + H+ + CO2 + 2-Oxobutyrate <-> NAD+ + D-erythro-3-Methylmalate
13. CO2 + 2-Oxobutyrate <-> Methyloxaloacetate
14. 2,3-Dimethylmalate <-> Pyruvate + Propanoate
15. 2,3-Dimethylmalate <-> H2O + Dimethylmaleate
16. Nicotinate <-> 2-Methyleneglutarate
17. trans-Aconitate <-> cis-Aconitate
   aconitate Delta-isomerase (EC 5.3.3.7): Pseudomonas sp. ais (A0A0A1H8I4)
18. Succinyl-CoA + Itaconate <-> Succinate + Itaconyl-CoA
19. 4-Hydroxy-4-methyl-2-oxoglutarate <-> 2 Pyruvate
   4-hydroxy-4-methyl-2-oxoglutarate aldolase (EC 4.1.3.17): Pseudomonas putida Pput_1361 (A5W059)
   inhibitors (-): Oxalate
   cofactors: Mg2+; Mn2+
20. Pyruvate + H2O + Acetyl-CoA <-> Coenzyme A + D-Citramalate
   2-isopropylmalate synthase (EC 2.3.3.13): Mycobacterium tuberculosis leuA (P9WQB3)
21. H2O + Mesaconate <-> L-threo-3-Methylmalate
22. Coenzyme A + Mesaconate <-> H2O + Mesaconyl-CoA
23. L-Citramalyl-CoA <-> Pyruvate + Acetyl-CoA
   malyl-CoA lyase (EC 4.1.3.24): Haloarcula marismortui aceB (Q5V0X0), citE1 (Q5V463)
   cofactors: Mg2+
24. L-Citramalyl-CoA <-> H2O + Itaconyl-CoA
25. 2-Methyleneglutarate <-> Methylitaconate
26. cis-Aconitate <-> CO2 + Itaconate
27. D-Citramalate <-> H2O + 2-Methylmaleate
   (R)-2-methylmalate dehydratase (EC 4.2.1.35): Methanocaldococcus jannaschii leuC (P81291), leuD (Q58673)
28. CO2 + D-Citramalate <-> H2O + Parapyruvate
29. Methylitaconate <-> Dimethylmaleate
30. ATP + Coenzyme A + Itaconate <-> ADP + Phosphate + Itaconyl-CoA
31. H2O + 2-Methylmaleate <-> D-threo-3-Methylmalate
32. H2O + 2-Methylmaleate <-> D-erythro-3-Methylmalate
33. NH3 + Parapyruvate <-> H2O + 4-Hydroxy-4-methylglutamate
34. Parapyruvate <-> H2O + 4-Methylene-2-oxoglutarate
35. Parapyruvate <-> 2 Pyruvate
36. NH3 + 4-Methylene-2-oxoglutarate <-> H2O + 4-Methyl-L-glutamate
37. Coenzyme A + 2-Hydroxyglutarate <-> H2O + Glyoxylate + Propanoyl-CoA
38. Glyoxylate + Propanoyl-CoA <-> 2-Hydroxyglutarate
39. Glyoxylate + Propanoyl-CoA <-> L-erythro-3-Methylmalyl-CoA
   malyl-CoA lyase (EC 4.1.3.24): Haloarcula marismortui aceB (Q5V0X0), citE1 (Q5V463); Rhodobacter sphaeroides mcl1 (Q3J5L6)
   cofactors: Mg2+
40. ATP + NH3 + 4-Methylene-L-glutamate <-> Diphosphate + AMP + 4-Methylene-L-glutamine
41. H2O + 4-Methylene-L-glutamine <-> NH3 + 4-Methylene-L-glutamate
42. 4-Methylene-L-glutamate <-> 4-Methylene-2-oxoglutarate
43. L-erythro-3-Methylmalyl-CoA <-> H2O + Mesaconyl-CoA